Text mining of the figure suggests these Homo sapiens genes: LRRK2, RAB29, VPS35, CTSD, ATG9A, ATP13A2
Text mining of the figure suggests these Mus musculus genes: Lrrk2, Rab29, Vps35, Ctsd, Atg9a, Atp13a2

Caption: The roles of PD-associated proteins in endolysosomal pathways responsible for α-synuclein degradation. Extracellular and intracellular α-synuclein species (both soluble and aggregated) are transported into lysosomes for degradation through several pathways, including endocytosis, phagocytosis, and autophagy. PD-associated proteins VPS35, LRRK2, and Rab29 influence multiple steps of these degradation pathways, both individually and cooperatively. The retromer complex component VPS35 regulates the recycling of cathepsin D (CATD), the main lysosomal hydrolase responsible for α-synuclein degradation, by retrieving the lysosomal hydrolase receptor CI-MPR from endosome to the TGN. VPS35 pathogenic mutation may affect the recycling of CATD and thus impair α-synuclein degradation. LRRK2 and Rab29 further interact with VPS35 and regulate its function cooperatively. In endocytosis pathway, LRRK2 regulates AP-3-mediated intracellular recycling of lysosomal membrane proteins, whereas LRRK2 modulates the phagocytic activity by interacting with actin-cytoskeletal regulator WAVE2. VPS35 has been shown to function in macroautophagy pathway together with its interactors WASH complex and ATG9a, thereby regulating the transport of LC3-positive compartments. LRRK2 also regulates the autophagic flux, and ATP13A2 influences the clearance of autophagosomes. The perturbation of macroautophagy pathway is thought to contribute to the impaired degradation of α-synuclein, especially those of aggregated species.
Paper: Targeting of Lysosomal Pathway Genes for Parkinson's Disease Modification: Insights From Cellular and Animal Models. Tetsuro Abe, et al. Front Neurol. 2021;12:681369. PMC8236816, F1
Pathway figure: Targeting of Lysosomal Pathway Genes for Parkinson's Disease Modification: Insights From Cellular and Animal Models
